GMP biosynthesis in Geobacter sulfurreducens (strain ATCC 51573 / DSM 12127 / PCA)

Class: Purine metabolism

Sub-pathway: GMP from XMP (L-Gln route)
Step 1 of 1: GMP synthase [glutamine-hydrolyzing], gene guaA (GSU2194), UniProt P60500, EC 6.3.5.2
  XMP + L-glutamine + ATP + H2O = GMP + L-glutamate + AMP + diphosphate + 2 H(+) [RHEA:11680]
  Function: Catalyzes the synthesis of GMP from XMP.
  Evidence for the pathway: by sequence model
